Caption: In plants and some fungi, the phenylalanine ammonia lyase/tyrosine ammonia lyase (PAL/TAL, dotted lines) activities catalyze the conversion of Phe or Tyr into trans-cinnamic acid () and trans-hydroxycinnamic acid, respectively, which are subsequently converted into benzyl alcohol or 4-hydroxybenzoic acid and other derived compounds through oxidative and nonoxidative pathways (, ). The shikimate and chorismate pathway for the synthesis of aromatic amino acids is shown. The main intermediates are indicated: phenlypyruvate and p-hydroxyphenylpyruvate. The PAL/TAL reactions have not been demonstrated in Saccharomycotina yeasts, bacteria, and animal cells (, , ). In bacteria, they synthesize 4-HB directly from chorismate () or, in the case of Pseudomonas putida, through a mandelate pathway (). The great production of benzyl-derived compounds by H. vineae through an alternative pathway will contribute to our understanding of the steps that are shown with interrogation symbols on this scheme. PEP, phosphoenolpyruvate; E4P, erythrose 4-phosphate.
Paper: The Mandelate Pathway, an Alternative to the Phenylalanine Ammonia Lyase Pathway for the Synthesis of Benzenoids in Ascomycete Yeasts. Maria Jose Valera, et al. Appl Environ Microbiol. 2020 Sep;86(17):e00701-20. PMC7440790, F1
Pathway figure: Mandelate Pathway, an Alternative to the Phenylalanine Ammonia Lyase Pathway for the Synthesis of Benzenoids in Ascomycete Yeasts
